SULT4A1 (Homo sapiens): relations recorded in PhosphoSitePlus

SULT4A1 has its phosphorylation controlled by MAPK3 [PMID 19439498, 20920535].